Ggnbp2 (MGI:MGI:2387356)
GO-CAM causal activity model. Organism: Mus musculus.

Annotated activities:
- Ggnbp2 acts causally upstream of or within labyrinthine layer blood vessel development [PMID 26764350]
- Ggnbp2 acts causally upstream of or within negative regulation of protein tyrosine kinase activity (input PR:000049780; output PR:000037501) [PMID 26764350]
- Ggnbp2 acts causally upstream of or within negative regulation of receptor signaling pathway via STAT (input PR:000049779; output PR:000045779) [PMID 26764350]
- Ggnbp2 acts causally upstream of or within labyrinthine layer development [PMID 26764350]
- Ggnbp2 acts causally upstream of or within negative regulation of cell population proliferation (occurs in trophoblast cell) [PMID 26764350]
- Ggnbp2 acts causally upstream of or within negative regulation of gene expression [PMID 26764350]
- Ggnbp2 acts causally upstream of or within cell differentiation (occurs in trophoblast cell) [PMID 26764350]
- Ggnbp2 acts causally upstream of or within negative regulation of tyrosine phosphorylation of STAT protein (input PR:000049778; output PR:000037009) [PMID 26764350]
- Ggnbp2 acts causally upstream of or within negative regulation of cell population proliferation (occurs in trophoblast cell; occurs in inner ear labyrinth) [PMID 26764350]
- Ggnbp2 has protein binding; input Ggn [PMID 15642376]
Other statements:
- Ggnbp2 (located in cytoplasm) [PMID 15642376]
- Ggnbp2 (located in nucleus) [PMID 11728448]